Metolazone (JAN/USP/INN)
KEGG drug D00431
Also called: Zaroxolyn (TN)

## Properties
- Formula: C16H16ClN3O3S
- Exact mass: 365.0601
- Mol weight: 365.84

## Efficacy
- Antihypertensive, Diuretic, Na+-Cl- symport inhibitor

## Diseases
- Nephrotic syndrome

## Targets
- SLC12A3 (TSC)

## Class
- Cardiovascular agent
- DG03231  Antihypertensive
- DG02992  Thiazide related diuretic
- DG01690  Sulfonamide diuretic
- DG02992  Thiazide related diuretic

## Products
- METOLAZONE (A-S Medication Solutions), METOLAZONE (A-S Medication Solutions), METOLAZONE (Aarkish Pharmaceuticals NJ), METOLAZONE (Advagen Pharma Limited), METOLAZONE (Alembic Pharmaceuticals Limited), METOLAZONE (Alembic Pharmaceuticals), METOLAZONE (American Health Packaging), METOLAZONE (Amici Pharma), METOLAZONE (Aphena Pharma Solutions - Tennessee), METOLAZONE (Aphena Pharma Solutions - Tennessee), METOLAZONE (Aphena Pharma Solutions - Tennessee), METOLAZONE (Bryant Ranch Prepack), METOLAZONE (Bryant Ranch Prepack), METOLAZONE (Bryant Ranch Prepack), METOLAZONE (Bryant Ranch Prepack), METOLAZONE (Bryant Ranch Prepack), METOLAZONE (Bryant Ranch Prepack), METOLAZONE (Bryant Ranch Prepack), METOLAZONE (Bryant Ranch Prepack), METOLAZONE (Bryant Ranch Prepack), METOLAZONE (Golden State Medical Supply), METOLAZONE (Ingenus Pharmaceuticals LLC), METOLAZONE (Major Pharmaceuticals), METOLAZONE (Major Pharmaceuticals), METOLAZONE (Marlex Pharmaceuticals), METOLAZONE (Method Pharmaceuticals), METOLAZONE (Micro Labs Limited), METOLAZONE (Mylan Institutional), METOLAZONE (Mylan Pharmaceuticals), METOLAZONE (Sandoz), METOLAZONE (Unichem Pharmaceuticals (USA))

## Classification
- Anatomical Therapeutic Chemical (ATC) classification > C CARDIOVASCULAR SYSTEM > C03 DIURETICS > C03B LOW-CEILING DIURETICS, EXCL. THIAZIDES > C03BA Sulfonamides, plain > C03BA08 Metolazone
- USP drug classification > Cardiovascular Agents > Diuretics, Thiazide > Metolazone
- Drug groups > Cardiovascular agent > DG03231  Antihypertensive > DG02992  Thiazide related diuretic
- Drug groups > Cardiovascular agent > DG01690  Sulfonamide diuretic > DG02992  Thiazide related diuretic
- Drug classes > Cardiovascular agent > DG02992  Thiazide related diuretic
- Drug classes > Cardiovascular agent > DG03231  Antihypertensive
- Target-based classification of drugs > Transporters > Solute carrier family > SLC12 > SLC12A3 (TSC)

## Comment
- Sulfonamide derivative
- ATC code: C03BA08
- Product: D00431<US>

## Cross-references
- CAS: 17560-51-9
- PubChem: 7847497
- LigandBox: D00431
- NIKKAJI: J3.450I
